Pathway figure: Lnc-RNAs in the Pathogenesis and Development of Diabetic Retinopathy
Paper: Role of Lnc-RNAs in the Pathogenesis and Development of Diabetic Retinopathy. Sofia Perisset, et al. Int J Mol Sci. 2023 Sep;24(18):13947. PMC10531058, F1
Possible Homo sapiens genes, matched automatically to the figure's text: SNHG16, IRS1, MTOR, MEG3, HEIH

Caption: The PI3K/Akt signaling pathway. Role of Lnc-RNAs MEG3, SNHG16 and HEIH.
